TPP1 (SGD:S000004765)
Organism: Saccharomyces cerevisiae S288C
Type: Gene Ontology causal activity model

Annotated activities:
- TPP1 has double-stranded DNA binding [direct assay: PMID 15222769]
- TPP1 acts in double-strand break repair [genetic interaction: PMID 11585902]
- TPP1 has polynucleotide 3'-phosphatase activity [direct assay: PMID 11278831]
Other statements:
- TPP1 (located in nucleus) [curator inference: PMID 11278831]